A drug

Properties
Formula: C7H6O6S. C6H12N4
Exact mass: 358.0947
Mol weight: 358.37

Efficacy
Antibacterial, Antiseptic

The drug described above: Methenamine sulfosalicylate
KEGG drug D08199
Also called: Uropurat (TN)

Classification
Anatomical Therapeutic Chemical (ATC) classification > J ANTIINFECTIVES FOR SYSTEMIC USE > J01 ANTIBACTERIALS FOR SYSTEMIC USE > J01X OTHER ANTIBACTERIALS > J01XX Other antibacterials > J01XX05 Methenamine
Antimicrobials > Antibacterials > Bactericidal action > Adamantane

Comment
Adamantane derivative
ATC code: J01XX05
Chemical structure group: DG00635
Product (DG00635): D00393<JP> D00855<US>

Cross-references
PubChem: 96024889
LigandBox: D08199
